Pathway: fatty acid biosynthesis
Organism: Rhizobium etli (strain ATCC 51251 / DSM 11541 / JCM 21823 / NBRC 15573 / CFN 42)

Class: Lipid metabolism

Member: Acyl carrier protein, gene acpP (RHE_CH01444), UniProt Q2KA89
  Location: Cytoplasm
  Function: Carrier of the growing fatty acid chain in fatty acid biosynthesis.
  Evidence for the pathway: by sequence model
